Defective ABCC2 causes DJS

Organism: Homo sapiens
Source: Reactome R-HSA-5679001

Canalicular multispecific organic anion transporter 1 (ABCC2 aka multidrug resistance-associated protein 2, MRP2), in addition to transporting many organic anions, mediates the ATP-dependent transport of glutathione and glucuronate conjugates from hepatocytes into bile. ABCC2 transports with high affinity and efficiency mono- and di-glucuronated bilirubin into bile. Bilirubin, the end product of heme breakdown, is an important constituent of bile and is responsible for its characteristic colour. Defects in ABCC2 can cause Dubin-Johnson syndrome (DJS; MIM:237500), an autosomal recessive disorder characterised by conjugated hyperbilirubinemia (Dubin & Johnson 1954, Keppler 2014, Erlinger et al. 2014).
References, PMID: 24704527, 13193360, 24459177

Part of: ABC transporter disorders

Steps:

Step 1. Defective ABCC2 does not transport BMG,BDG from cytosol to extracellular region
Failed reaction: it does not take place, and no products form. Normal inputs: BMG,BDG + H2O + ATP
Takes place in: cytosol
Defective catalyst: ABCC2 mutants [plasma membrane], lacking its normal bilirubin transmembrane transporter activity
Canalicular multispecific organic anion transporter 1 (ABCC2 aka multidrug resistance-associated protein 2, MRP2), in addition to transporting many organic anions, mediates the ATP-dependent transport of glutathione and glucuronate conjugates from hepatocytes into bile. ABCC2 transports with high affinity and efficiency mono- and di-glucuronated bilirubin into bile. Bilirubin, the end product of heme breakdown, is an important constituent of bile and is responsible for its characteristic colour. Defects in ABCC2 can cause Dubin-Johnson syndrome (DJS; MIM:237500), an autosomal recessive disorder characterised by conjugated hyperbilirubinemia. Mutations causing DJS include I1173F, R1150H, R768W and R1066* (Mar-Cohen et al. 2001, Wada et al. 1998, Pacifico et al. 2010).
Where:
  BMG,BDG = any of BMG, BDG
  BMG = mono(glucosyluronic acid)bilirubin
  BDG = bis(beta-glucosyluronate)bilirubin
  ABCC2 mutants = any of ABCC2 I1173F, ABCC2 R1066*, ABCC2 R1150H, ABCC2 R768W
References, PMID: 9425227, 21044052, 11477083

Members (1): ABCC2